Proposed mechanism
Photoredox-catalyzed branch-selective pyridylation of alkenes for the expedient synthesis of Triprolidine. Shengqing Zhu, et al. Nat Commun. 2019;10:749. PMC6375965, F2

Proposed mechanism. Possible reaction pathway utilizing sulfinate as a promoter
